cGAS-STING Signaling Network and Associated Pathways in Tumor Immunity and Cell Biology
Low-dose radiotherapy remodels the tumor immune microenvironment via the cGAS–STING pathway: mechanisms, challenges, and combination therapy strategies. Yongze He, et al. Mol Cancer. 2026;25(NA). PMC13188251, F2

cGAS-STING Signaling Network and Associated Pathways in Tumor Immunity and Cell Biology. Tumor-derived dsDNA activates cGAS-STING, triggering IRF3 and NF-κB pathways to produce type I interferon (IFN-I). IFN-I binds IFNAR, activating JAK-STAT to induce ISGs, which promote tumor apoptosis (via TRAIL/Fas), inhibit angiogenesis (via IP-10/CXCL10), and regulate immune cell interactions (upregulate CD80, MHC-I, CD25, PD-L1 on T cells/other cells).Tumor cells generate TNF-α via NF-κB: TNF-α increases vascular permeability, induces apoptosis (Caspase-8 → Caspase3/tBid → cytochrome c release), and modulates MHC-I (with p300/CBP).Dendritic cells (DCs) present antigens to CD8 + T cells (MHC-I-peptide/CD28), recruit immune cells (NK/T cells via CXCL9/CXCL10), and interact via CD80/MHC-I. NK cells secrete IFN-γ/TNF-α (via NKG2D/NKp30/KIR). T cells differentiate into effectors or central memory T cells (TCM; IFN-I/IL-6-STAT3 upregulate Bcl-2, maintain stemness). Regulatory T cells (Treg) express CTLA-4/Foxp3, secrete IL-10/TGFβ, with plasticity regulated by IL-6. Macrophages polarize into M1/M2, interacting with NK cells/Treg.Cell cycle is regulated by cyclin-CDK (inhibited by p21/p27); VEGF drives angiogenesis. CXCR3 on NK/T cells binds CXCL9/CXCL10 (also regulated by IRF3/NF-κB). STING signaling enhances tumor survival via PD-L1 upregulation and treatment resistance. IL-6 (via STAT3/NF-κB) impacts Treg differentiation (Foxp3) and T cell responses

Text mining of the figure suggests these Homo sapiens genes: CD80, FAS, CXCL10, FOXP3, CXCL9, CXCR3, CGAS, IRF3, CD28, STAT3, BID
